Compound: Tetradifon
KEGG compound C18451

Properties
Formula: C12H6Cl4O2S
Exact mass: 353.8843
Mol weight: 356.05

Classification
Pesticides > Pesticides > Insecticides > Acaricides

Cross-references
CAS: 116-29-0
PubChem: 124489125
